Retinol metabolism in Acetobacter fabarum
Subsystem of Ankrah2021 - Genome scale metabolic model of Drosophila gut microbe Acetobacter fabarum (BioModels MODEL2002040002), a genome-scale metabolic model of Acetobacter fabarum. It holds 1 reaction and 4 genes.

- Nicotinamide adenine dinucleotide + Retinol <-> H+ + Nicotinamide adenine dinucleotide - reduced + Retinal in the cytoplasm. Retinol dehydrogenase (all-trans) (EC 1.1.1.1), encoded by HK20_03165 or HK20_04920 or HK20_07230 or HK20_10545.

Genes: HK20_03165, HK20_04920, HK20_07230, HK20_10545